T0901317
Ovis aries, Comparative Toxicogenomics Database, MeSH C423915

T0901317 results in increased secretion of protein:
- STAR (PMID 29366778)

Interactions in context:
- [Colforsin co-treated with T0901317] results in increased secretion of STAR protein (PMID 29366778)

Effects on cell and tissue processes:
- [Colforsin co-treated with T0901317] results in increased progesterone secretion, in Luteal Cells (PMID 29366778)
- T0901317 results in increased progesterone secretion, in Luteal Cells (PMID 29366778)
